Organism: Pasteurella multocida (strain Pm70)

Sub-pathway: S-methyl-5-thio-alpha-D-ribose 1-phosphate from S-methyl-5'-thioadenosine (hydrolase route)
Step 1 of 2: 5'-methylthioadenosine/S-adenosylhomocysteine nucleosidase, gene mtnN (PM0194), UniProt Q9CP62, EC 3.2.2.9
  S-adenosyl-L-homocysteine + H2O = S-(5-deoxy-D-ribos-5-yl)-L-homocysteine + adenine [RHEA:17805]
  S-methyl-5'-thioadenosine + H2O = 5-(methylsulfanyl)-D-ribose + adenine [RHEA:13617]
  5'-deoxyadenosine + H2O => 5-deoxy-D-ribose + adenine [RHEA:29859]
  Function: Catalyzes the irreversible cleavage of the glycosidic bond in both 5'-methylthioadenosine (MTA) and S-adenosylhomocysteine (SAH/AdoHcy) to adenine and the corresponding thioribose, 5'-methylthioribose and S-ribosylhomocysteine, respectively. Also cleaves 5'-deoxyadenosine, a toxic by-product of radical S-adenosylmethionine (SAM) enzymes, into 5-deoxyribose and adenine.
  Evidence for the pathway: by sequence model

Pathway: L-methionine biosynthesis via salvage pathway (amino-acid biosynthesis) in Pasteurella multocida (strain Pm70).
